Regulon: FadR regulon
Organism: Shewanella amazonensis SB2B
Source: RegPrecise 3
Regulator type: Transcription factor
Regulation mode: repressor (activator)
Size: 7 genes in 6 operons
Method: comparative genomics reconstruction; positions are relative to the first gene's start codon
Biological process: Fatty acid degradation
Effector: Palmitoyl-CoA; Oleoyl-CoA
Regulator family: GntR/Others
Regulator locus tag: Sama_1924
Regulog: FadR - Shewanellaceae

Regulated operons:
Operon SO4716
  Site: AACTGGCCAGACCTGTT at -78 (score 5.3)
  SO4716 (Sama_0127): Acetyltransferase, GNAT family
Operon fadL
  Sites: AACTGGCCCGGCCAGAC at -190 (score 4.7); CTCTGGTCGGACTTGTT at -85 (score 4.7)
  fadL (Sama_2178): Long-chain fatty acid transport protein
Operon fadI-fadJ
  Site: TAATGGTCAGACCTGTT at -89 (score 5.2)
  fadI (Sama_2168): FadI component of anaerobic fatty acid oxidation complex
  fadJ (Sama_2167): FadJ component of anaerobic fatty acid oxidation complex
Operon SO0572
  Site: TTCTGGACAGACCAGTT at -27 (score 4.7)
  SO0572 (Sama_3135): Enoyl-CoA hydratase (EC 4.2.1.17)
Operon fadE
  Site: CACAGGTCTGACCACAC at -86 (score 4.1)
  fadE (Sama_1870): Acyl-CoA dehydrogenase, short-chain specific (EC 1.3.99.2)
Operon fadR
  Site: CTCTGGTATGATCAGTG at -53 (score 3.4)
  fadR (Sama_1924): Transcriptional regulator for fatty acid degradation FadR, GntR family
